Reaction: N-acetyl-D-mannosamine = N-acetyl-D-glucosamine
Mass and charge balanced.
Compounds:
- N-acetyl-D-mannosamine (MNXM1105881; chebi:63153), C8H15NO6, charge 0, SMILES CC(=O)N[C@@H]1C(O)O[C@H](CO)[C@@H](O)[C@@H]1O
- N-acetyl-D-glucosamine (MNXM1105935; chebi:506227), C8H15NO6, charge 0, SMILES CC(=O)N[C@H]1C(O)O[C@H](CO)[C@@H](O)[C@@H]1O

The same reaction in each source database:
- BiGG: N-Acetyl-D-mannosamine = N-Acetyl-D-glucosamine
- KEGG: N-Acetyl-D-glucosamine <=> N-Acetyl-D-mannosamine
- MetaCyc: N-acetyl-D-mannosamine <=> N-acetyl-D-glucosamine
- ModelSEED: N-Acetyl-D-glucosamine = N-Acetyl-D-mannosamine
- ModelSEED: N-Acetyl-D-mannosamine = N-acetyl-D-glucosamine
- VMH: N-acetyl-D-glucosamine => N-acetyl-D-mannosamine

Names: N-acetylglucosamine 2-epimerase; N-acetyl-D-glucosamine 2-epimerase; ATP:N-acetyl-D-glucosamine 6-phosphotransferase; N-acetylglucosamine kinase; R01207; N-acylglucosamine 2-epimerase
EC numbers: 2.7.1.59 (N-acetylglucosamine kinase); 5.1.3.8 (N-acylglucosamine 2-epimerase)
Source identifiers: BiGG ACGAM2E, KEGG R01207, MetaCyc RXN-16006, ModelSEED rxn00897, ModelSEED rxn40693, VMH ACGAM2E
MetaNetX MNXR190107
